L-valine biosynthesis in Macrococcoides caseolyticum (strain JCSC5402) (Macrococcus caseolyticus)

Class: Amino-acid biosynthesis

Sub-pathway: L-valine from pyruvate
Step 2 of 4: Ketol-acid reductoisomerase (NADP(+)), gene ilvC (MCCL_0858), UniProt B9EBF4, EC 1.1.1.86
  (2R)-2,3-dihydroxy-3-methylbutanoate + NADP(+) = (2S)-2-acetolactate + NADPH + H(+) [RHEA:22068]
  (2R,3R)-2,3-dihydroxy-3-methylpentanoate + NADP(+) = (S)-2-ethyl-2-hydroxy-3-oxobutanoate + NADPH + H(+) [RHEA:13493]
  Cofactors: Mg(2+)
  Evidence for the pathway: by sequence model
Step 3 of 4: Dihydroxy-acid dehydratase, gene ilvD (MCCL_0860), UniProt B9EBF6, EC 4.2.1.9
  (2R)-2,3-dihydroxy-3-methylbutanoate => 3-methyl-2-oxobutanoate + H2O [RHEA:24809]
  (2R,3R)-2,3-dihydroxy-3-methylpentanoate => (S)-3-methyl-2-oxopentanoate + H2O [RHEA:27694]
  Cofactors: [2Fe-2S] cluster, Mg(2+)
  Function: Functions in the biosynthesis of branched-chain amino acids. Catalyzes the dehydration of (2R,3R)-2,3-dihydroxy-3-methylpentanoate (2,3-dihydroxy-3-methylvalerate) into 2-oxo-3-methylpentanoate (2-oxo-3-methylvalerate) and of (2R)-2,3-dihydroxy-3-methylbutanoate (2,3-dihydroxyisovalerate) into 2-oxo-3-methylbutanoate (2-oxoisovalerate), the penultimate precursor to L-isoleucine and L-valine, respectively.
  Evidence for the pathway: by sequence model
